Glycolysis in Baumannia cicadellinicola subsp. Homalodisca coagulata

Class: Carbohydrate degradation

Sub-pathway: D-glyceraldehyde 3-phosphate and glycerone phosphate from D-glucose
Step 2 of 4: Glucose-6-phosphate isomerase, gene pgi (BCI_0012), UniProt Q1LU73, EC 5.3.1.9
  alpha-D-glucose 6-phosphate = beta-D-fructose 6-phosphate [RHEA:11816]
  Location: Cytoplasm
  Evidence for the pathway: by sequence model
Step 3 of 4: ATP-dependent 6-phosphofructokinase, gene pfkA (BCI_0171), UniProt Q1LTT2, EC 2.7.1.11
  beta-D-fructose 6-phosphate + ATP = beta-D-fructose 1,6-bisphosphate + ADP + H(+) [RHEA:16109]
  Cofactors: Mg(2+)
  Regulation: Allosterically activated by ADP and other diphosphonucleosides, and allosterically inhibited by phosphoenolpyruvate.
  Location: Cytoplasm
  Function: Catalyzes the phosphorylation of D-fructose 6-phosphate to fructose 1,6-bisphosphate by ATP, the first committing step of glycolysis.
  Evidence for the pathway: by sequence model

Sub-pathway: D-glyceraldehyde 3-phosphate from glycerone phosphate
Step 1 of 1: Triosephosphate isomerase, gene tpiA (BCI_0169), UniProt Q1LTT4, EC 5.3.1.1
  D-glyceraldehyde 3-phosphate = dihydroxyacetone phosphate [RHEA:18585]
  Location: Cytoplasm
  Function: Involved in the gluconeogenesis. Catalyzes stereospecifically the conversion of dihydroxyacetone phosphate (DHAP) to D-glyceraldehyde-3-phosphate (G3P).
  Evidence for the pathway: by sequence model

Sub-pathway: pyruvate from D-glyceraldehyde 3-phosphate
Step 2 of 5: Phosphoglycerate kinase, gene pgk (BCI_0645), UniProt Q1LSJ6, EC 2.7.2.3
  (2R)-3-phosphoglycerate + ATP = (2R)-3-phospho-glyceroyl phosphate + ADP [RHEA:14801]
  Location: Cytoplasm
  Evidence for the pathway: by sequence model
Step 3 of 5: 2,3-bisphosphoglycerate-dependent phosphoglycerate mutase, gene gpmA (BCI_0251), UniProt Q1LTL3, EC 5.4.2.11
  (2R)-2-phosphoglycerate = (2R)-3-phosphoglycerate [RHEA:15901]
  Function: Catalyzes the interconversion of 2-phosphoglycerate and 3-phosphoglycerate.
  Evidence for the pathway: by sequence model
Step 4 of 5: Enolase, gene eno (BCI_0221), UniProt Q1LTN8, EC 4.2.1.11
  (2R)-2-phosphoglycerate = phosphoenolpyruvate + H2O [RHEA:10164]
  Cofactors: Mg(2+)
  Location: Cytoplasm. Secreted. Cell surface
  Evidence for the pathway: by sequence model
